# yvdP

Organism: Bacillus subtilis 168
Source: DBTBS 4.1

Genes
Genes Synonyms Direction Genome position Function COG ID
yvdP cotQ - 3542943..3544286 COG0277C

Operon evidence: Genome analysis
Reference: Kuwana R, et al. (2002)

Promoters

Binding factor Regulation Location Absolute position Binding seq.(cis-element) Experimental evidence
SigG Promoter ND ND ND Kuwana R, et al. (2002): SDS-PAGE, RG

Terminator

Terminator sequence Absolute position Position from stop codon Free energy [kcal/mol] Downstream of
CAGGAAAGACAATGGTTTGGCAACTTGCCACTCTTGTCTTTTTTGTTTTGTTT
       >>>>>>>>>>>>>>>   <<<<<<<<<<<<<
3542799..3542829
114..144
-14.9
yvdP
